Lipa mouse PMID:25147230
GO-CAM causal activity model. Organism: Mus musculus.

Activities:
1. activity of Lipa [mutant phenotype: PMID 25147230]
   occurs in: liver [PMID 25147230]
   is causally upstream of or within cholesterol biosynthetic process [mutant phenotype: PMID 25147230]

2. activity of Lipa [mutant phenotype: PMID 25147230]
   occurs in: liver [PMID 25147230]
   is causally upstream of or within sterol metabolic process [mutant phenotype: PMID 25147230]

3. activity of Lipa [mutant phenotype: PMID 25147230]
   is causally upstream of or within cholesterol storage [mutant phenotype: PMID 25147230]

4. activity of Lipa [mutant phenotype: PMID 25147230]
   is causally upstream of or within liver development [mutant phenotype: PMID 25147230]

5. activity of Lipa [mutant phenotype: PMID 25147230]
   is causally upstream of or within determination of adult lifespan [mutant phenotype: PMID 25147230]

6. activity of Lipa [mutant phenotype: PMID 25147230]
   is causally upstream of or within gene expression [mutant phenotype: PMID 25147230]

7. activity of Lipa [mutant phenotype: PMID 25147230]
   is causally upstream of or within defecation [mutant phenotype: PMID 25147230]

8. activity of Lipa [mutant phenotype: PMID 25147230]
   is causally upstream of or within lipid metabolic process [mutant phenotype: PMID 25147230]

Gene products: Lipa